Enzyme class EC 1.-.-.-: Oxidoreductases

Members:

- EC 1.1.-.-: Acting on the CH-OH group of donors
- EC 1.2.-.-: Acting on the aldehyde or oxo group of donors
- EC 1.3.-.-: Acting on the CH-CH group of donors
- EC 1.4.-.-: Acting on the CH-NH2 group of donors
- EC 1.5.-.-: Acting on the CH-NH group of donors
- EC 1.6.-.-: Acting on NADH or NADPH
- EC 1.7.-.-: Acting on other nitrogenous compounds as donors
- EC 1.8.-.-: Acting on a sulfur group of donors
- EC 1.9.-.-: Acting on a heme group of donors
- EC 1.10.-.-: Acting on diphenols and related substances as donors
- EC 1.11.-.-: Acting on a peroxide as acceptor
- EC 1.12.-.-: Acting on hydrogen as donors
- EC 1.13.-.-: Acting on single donors with incorporation of molecular oxygen (oxygenases). The oxygen incorporated need not be derived from O2
- EC 1.14.-.-: Acting on paired donors, with incorporation or reduction of molecular oxygen. The oxygen incorporated need not be derived from O2
- EC 1.15.-.-: Acting on superoxide as acceptor
- EC 1.16.-.-: Oxidizing metal ions
- EC 1.17.-.-: Acting on CH or CH2 groups
- EC 1.18.-.-: Acting on iron-sulfur proteins as donors
- EC 1.19.-.-: Acting on reduced flavodoxin as donor
- EC 1.20.-.-: Acting on phosphorus or arsenic in donors
- EC 1.21.-.-: Catalyzing the reaction X-H + Y-H = 'X-Y'
- EC 1.22.-.-: Acting on halogen in donors
- EC 1.23.-.-: Reducing C-O-C group as acceptor
- EC 1.97.-.-: Other oxidoreductases
- EC 1.98.-.-: Enzymes using H2 as reductant
- EC 1.99.-.-: Other enzymes using O2 as oxidant
